# CTNNA3
Organism: Homo sapiens
Identifier: Q9UI47
Protein name: Catenin alpha-3

Regulation collected from pathway and interaction resources:
- GATA4 (Transcription factor GATA-4) induces transcription of CTNNA3 [ExTRI, SIGNOR; PMID 15302915, 21598020]
- MEF2C (Myocyte-specific enhancer factor 2C) induces transcription of CTNNA3 [ExTRI, SIGNOR; PMID 15302915, 21598020]
- AR (Androgen receptor) regulates transcription of CTNNA3 [HTRIdb; PMID 20610535]
- FOXP3 (Forkhead box protein P3) regulates transcription of CTNNA3 [HTRIdb; PMID 20554955]
- Binding partners, no direction known: BLZF1 [HINT, HuRI; PMID 33961781]

Intercellular roles and location: cell adhesion, intracellular